Organism: Homo sapiens
Source: CORUM
Cell line: U2OS cells
Purification: cosedimentation through density gradient
Reference: PMID 15210108

Subunits (3):
- MDM2 (MDM2 proto-oncogene): E3 ubiquitin-protein ligase Mdm2
- TP53 (tumor protein p53): Cellular tumor antigen p53
- YY1 (YY1 transcription factor): Transcriptional repressor protein YY1

Complex: MDM2-TP53-YY1 complex
YY1 is a potential cofactor for MDM2 in the regulation of p53 homeostasis. The physical interaction of YY1 with MDM2 appears to be important for efficient MDM2-p53 interaction in vivo, which in turn is necessary for p53 ubiquitination.
Synonyms: YY1-MDM2-p53 complex
Functions: ubiquitin-dependent protein catabolic process; protein ubiquitination; proteasome-mediated ubiquitin-dependent protein catabolic process
